Coproporphyrinogen (cpd12153) in ModelSEED biochemistry

formula C36H44N4O8, charge 0, mass 0.0

KEGG C02667

Formed in:
- 8 H+ + UroporphyrinogenIII <=> 4 CO2 + Coproporphyrinogen (rxn12987)
Consumed in:
- O2 + Coproporphyrinogen <=> 2 CO2 + ProtoporphyrinogenIX (rxn12988)